HNRNPA1: pathway-derived functional interactions
Reactome functional interaction network. Organism: Homo sapiens.

HNRNPA1 acts on [catalysis, same complex, shared input] ACIN1, AQR, BCAS2, BUD13, BUD31, C9ORF78, CACTIN, CASC3, CCAR1, CCDC12, CDC40, CDC5L, CHERP, CRNKL1, CTNNBL1, CWC15, CWC22, CWC25, CWC27, DDX41, DDX42, DDX46, DHX16, DHX35, DHX38, DHX8, DNAJC8, EIF4A3, FAM32A, FAM50A, GPATCH1, GPKOW, HSPA8, ISY1, LENG1, MAGOH, MAGOHB, MFAP1, NKAP, NSRP1, PHF5A, PLRG1, PNN, PPIE, PPIG, PPIL1, PPIL2, PPIL3, PPIL4, PPP1R8, PPWD1, PRCC, PRKRIP1, PRPF18, PRPF19, PRPF38A, PUF60, RBM17, RBM22, RBM5, RBM8A, RBMX2, RNF113A, RNPS1, SAP18, SDE2, SF3A1, SF3A2, SF3A3, SF3B1, SF3B2, SF3B3, SF3B4, SF3B5, SF3B6, SLU7, SMNDC1, SNIP1, SNRPA1, SNRPB2, SNRPN, SNW1, STEEP1, SYF2, TCERG1, U2SURP, UBL5, UPF3B, WBP4, WDR70, XAB2, YJU2, ZMAT2, ZNF830.
HNRNPA1 acts on [catalysis, shared input] CWF19L2, GCFC2, TFIP11.
HNRNPA1 acts on and is acted on by [catalysis, same complex, shared input] DHX15, PQBP1, SNRPB, SNRPD1, SNRPD2, SNRPD3, SNRPE, SNRPF, SNRPG, WBP11.
HNRNPA1 inhibits (-) and is acted on by [activation, inhibition] AR.
HNRNPA1 is acted on by [expression control] BCLAF1, NFIC.
HNRNPA1 is functionally linked, without direction, to [activation, inhibition, same complex, shared input] GTF2F1, GTF2F2, NCBP1, NCBP2, POLR2A, POLR2B, POLR2C, POLR2D, POLR2E, POLR2F, POLR2G, POLR2H, POLR2I, POLR2J, POLR2K, POLR2L.
HNRNPA1 is functionally linked, without direction, to [activation, inhibition, same complex] HNRNPF, HNRNPH1, HNRNPM.
HNRNPA1 is functionally linked, without direction, to [activation, inhibition] ESRP1, ESRP2, RBFOX2, TIA1, TIAL1.
HNRNPA1 is functionally linked, without direction, to [same complex, shared input] ALYREF, DDX23, DDX39B, DDX5, DHX9, EFTUD2, HTATSF1, IK, LSM2, LSM3, LSM4, LSM5, LSM6, LSM7, LSM8, LUC7L3, MTREX, PPIH, PRP4K, PRPF3, PRPF31, PRPF4, PRPF40A, PRPF6, PRPF8, PTBP1, RBM25, RBM39, RBM42, RBM7, SART1, SF1, SMU1, SNRNP200, SNRNP27, SNRNP40, SNRNP70, SNRPA, SNRPC, SNU13, SRRM1, SRRM2, SRRT, SUGP1, TXNL4A, U2AF1, U2AF1L4, U2AF2, USP39.
HNRNPA1 is functionally linked, without direction, to [same complex] CD2BP2, CLP1, CPSF1, CPSF2, CPSF3, CPSF4, CPSF6, CPSF7, CSTF1, CSTF2, CSTF2T, CSTF3, ELAVL1, ELAVL2, FIP1L1, FUS, HNRNPA0, HNRNPA2B1, HNRNPA3, HNRNPC, HNRNPD, HNRNPH2, HNRNPK, HNRNPL, HNRNPR, HNRNPU, HNRNPUL1, NUDT21, PABPN1, PAPOLA, PCBP1, PCBP2, PCF11, RBMX, SRSF1, SRSF11, SRSF2, SRSF3, SRSF4, SRSF5, SRSF6, SRSF7, SRSF9, SYMPK, WDR33, YBX1.